Pathway: L-arabinose degradation via L-arabinitol
Organism: Penicillium rubens (strain ATCC 28089 / DSM 1075 / NRRL 1951 / Wisconsin 54-1255) (Penicillium chrysogenum)

Class: Carbohydrate degradation

Sub-pathway: D-xylulose 5-phosphate from L-arabinose (fungal route)
Step 2 of 5: L-arabinitol 4-dehydrogenase, gene lad1, UniProt B6HI95, EC 1.1.1.12
  L-arabinitol + NAD(+) = L-xylulose + NADH + H(+) [RHEA:16381] PMID:20414651
  Cofactors: Zn(2+)
  Function: Catalyzes the NAD-dependent oxidation of L-arabinitol to L-xylulose in the fungal L-arabinose catabolic pathway. L-arabinose catabolism is important for using plant material as a carbon source. NADP cannot act as a cosubstrate.
